Anxa10 (MGI:MGI:1347090)
Organism: Mus musculus
Type: Gene Ontology causal activity model

Other statements:
- Anxa10 (located in mitochondrion (part of brain)) [high throughput direct assay: PMID 14651853]
- Anxa10 (located in mitochondrion (part of heart)) [high throughput direct assay: PMID 14651853]
- Anxa10 (located in mitochondrion (part of liver)) [high throughput direct assay: PMID 14651853]
- Anxa10 (located in mitochondrion (part of metanephros)) [high throughput direct assay: PMID 14651853]